Glycolate biosynthesis: steps and enzymes across species

Class: Organic acid metabolism. Curated in 60 organisms.

Sub-pathway: glycolate from 2-phosphoglycolate
Step 1 of 1:
- Phosphoglycolate phosphatase (EC 3.1.3.18), 56 proteins: 2-phosphoglycolate + H2O = glycolate + phosphate
- Probable phosphoglycolate phosphatase (EC 3.1.3.18), 2 proteins: 2-phosphoglycolate + H2O = glycolate + phosphate
- Phosphoglycolate phosphatase 1 (EC 3.1.3.18), 1 protein: 2-phosphoglycolate + H2O = glycolate + phosphate
- Phosphoglycolate phosphatase, chromosomal (EC 3.1.3.18), 1 protein: 2-phosphoglycolate + H2O = glycolate + phosphate
- Phosphoglycolate phosphatase, plasmid (EC 3.1.3.18), 1 protein: 2-phosphoglycolate + H2O = glycolate + phosphate
